EC 5.4.2.10: phosphoglucosamine mutase (part 2 of 2)

Class: Isomerases (EC 5.-.-.-) > Intramolecular transferases (EC 5.4.-.-) > Phosphotransferases (phosphomutases) (EC 5.4.2.-)
Reaction catalysed:
- alpha-D-glucosamine 1-phosphate = D-glucosamine 6-phosphate
Rhea reactions: alpha-D-glucosamine 1-phosphate = D-glucosamine 6-phosphate (RHEA:23424)
Comments:
- The enzyme is involved in the pathway for bacterial cell-wall peptidoglycan and lipopolysaccharide biosyntheses, being an essential step in the pathway for UDP-N-acetylglucosamine biosynthesis.
- The enzyme from Escherichia coli is activated by phosphorylation and can be autophosphorylated in vitro by alpha-D-glucosamine 1,6-bisphosphate, which is an intermediate in the reaction, alpha-D-glucose 1,6-bisphosphate or ATP.
- It can also catalyze the interconversion of alpha-D-glucose 1-phosphate and alpha-D-glucose 6-phosphate, although at a much lower rate.
Cofactors recorded on its proteins: Mg(2+) (687)

- Maridesulfovibrio salexigens (strain ATCC 14822 / DSM 2638 / NCIMB 8403 / VKM B-1763) (Desulfovibrio salexigens): glmM (C6BTS9)
- Marinobacter nauticus (strain ATCC 700491 / DSM 11845 / VT8) (Marinobacter aquaeolei): glmM (A1U605)
- Marinomonas sp. (strain MWYL1): glmM (A6VU24)
- Mesorhizobium japonicum (strain LMG 29417 / CECT 9101 / MAFF 303099) (Mesorhizobium loti (strain MAFF 303099)): glmM (Q98F91)
- Methanobrevibacter smithii (strain ATCC 35061 / DSM 861 / OCM 144 / PS): glmM (A5UKY3)
- Methanocaldococcus jannaschii (strain ATCC 43067 / DSM 2661 / JAL-1 / JCM 10045 / NBRC 100440) (Methanococcus jannaschii): glmM (Q58500)
- Methanocella arvoryzae (strain DSM 22066 / NBRC 105507 / MRE50): glmM (Q0W4I8)
- Methanococcoides burtonii (strain DSM 6242 / NBRC 107633 / OCM 468 / ACE-M): glmM (Q12TN0)
- Methanococcus aeolicus (strain ATCC BAA-1280 / DSM 17508 / OCM 812 / Nankai-3): glmM (A6UU47)
- Methanococcus maripaludis (strain C5 / ATCC BAA-1333): glmM (A4FX97)
- Methanococcus maripaludis (strain C7 / ATCC BAA-1331): glmM (A6VG24)
- Methanococcus maripaludis (strain DSM 14266 / JCM 13030 / NBRC 101832 / S2 / LL): glmM (Q6LYB4)
- Methanococcus vannielii (strain ATCC 35089 / DSM 1224 / JCM 13029 / OCM 148 / SB): glmM (A6UP86)
- Methanopyrus kandleri (strain AV19 / DSM 6324 / JCM 9639 / NBRC 100938): glmM (Q8TWY8)
- Methanosarcina acetivorans (strain ATCC 35395 / DSM 2834 / JCM 12185 / C2A): glmM (Q8TLL2)
- Methanosarcina barkeri (strain Fusaro / DSM 804): glmM (Q46AY7)
- Methanosarcina mazei (strain ATCC BAA-159 / DSM 3647 / Goe1 / Go1 / JCM 11833 / OCM 88) (Methanosarcina frisia): glmM (Q8Q037)
- Methanosphaera stadtmanae (strain ATCC 43021 / DSM 3091 / JCM 11832 / MCB-3): glmM (Q2NES6)
- Methanothermobacter thermautotrophicus (strain ATCC 29096 / DSM 1053 / JCM 10044 / NBRC 100330 / Delta H) (Methanobacterium thermoautotrophicum): glmM (O27627)
- Methylibium petroleiphilum (strain ATCC BAA-1232 / LMG 22953 / PM1): glmM (A2SF93)
- Methylobacillus flagellatus (strain ATCC 51484 / DSM 6875 / VKM B-1610 / KT): glmM (Q1H384)
- Methylobacterium nodulans (strain LMG 21967 / CNCM I-2342 / ORS 2060): glmM (B8ID24)
- Methylobacterium radiotolerans (strain ATCC 27329 / DSM 1819 / JCM 2831 / NBRC 15690 / NCIMB 10815 / 0-1): glmM (B1M3G3)
- Methylobacterium sp. (strain 4-46): glmM (B0ULF6)
- Methylocella silvestris (strain DSM 15510 / CIP 108128 / LMG 27833 / NCIMB 13906 / BL2): glmM (B8ER03)
- Methylococcus capsulatus (strain ATCC 33009 / NCIMB 11132 / Bath): glmM (Q607B4)
- Methylorubrum extorquens (strain CM4 / NCIMB 13688) (Methylobacterium extorquens): glmM (B7KWJ1)
- Methylorubrum extorquens (strain PA1) (Methylobacterium extorquens): glmM (A9W9G7)
- Methylorubrum populi (strain ATCC BAA-705 / NCIMB 13946 / BJ001) (Methylobacterium populi): glmM (B1ZBR8)
- Microcystis aeruginosa (strain NIES-843 / IAM M-2473): glmM (B0JVZ6)
- Moorella thermoacetica (strain ATCC 39073 / JCM 9320): glmM (Q2RGA6)
- Mycobacterium avium (strain 104): glmM (A0QKT1)
- Mycobacterium bovis (strain ATCC BAA-935 / AF2122/97): glmM (Q7TWH9)
- Mycobacterium bovis (strain BCG / Pasteur 1173P2): glmM (A1KPC8)
- Mycobacterium bovis (strain BCG / Tokyo 172 / ATCC 35737 / TMC 1019): glmM (C1AHQ0)
- Mycobacterium leprae (strain Br4923): glmM (B8ZUC1)
- Mycobacterium leprae (strain TN): glmM (Q49869)
- Mycobacterium marinum (strain ATCC BAA-535 / M): glmM (B2HCZ2)
- Mycobacterium sp. (strain JLS): glmM (A3PVN7)
- Mycobacterium sp. (strain KMS): glmM (A1UC06)
- Mycobacterium sp. (strain MCS): glmM (Q1BCY7)
- Mycobacterium tuberculosis (strain ATCC 25177 / H37Ra): glmM (A5U8B7)
- Mycobacterium tuberculosis (strain ATCC 25618 / H37Rv): glmM (P9WN41)
- Mycobacterium tuberculosis (strain CDC 1551 / Oshkosh): glmM (P9WN40)
- Mycobacterium ulcerans (strain Agy99): glmM (A0PMD3)
- Mycolicibacterium gilvum (strain PYR-GCK) (Mycobacterium gilvum (strain PYR-GCK)): glmM (A4TEL0)
- Mycolicibacterium paratuberculosis (strain ATCC BAA-968 / K-10) (Mycobacterium paratuberculosis): glmM (Q73S29)
- Mycolicibacterium smegmatis (strain ATCC 700084 / mc(2)155) (Mycobacterium smegmatis): glmM (A0QSQ1)
- Mycolicibacterium vanbaalenii (strain DSM 7251 / JCM 13017 / BCRC 16820 / KCTC 9966 / NRRL B-24157 / PYR-1) (Mycobacterium vanbaalenii): glmM (A1T554)
- Myxococcus xanthus (strain DK1622): glmM (Q1D498)
- Natranaerobius thermophilus (strain ATCC BAA-1301 / DSM 18059 / JW/NM-WN-LF): glmM (B2A4R9)
- Nautilia profundicola (strain ATCC BAA-1463 / DSM 18972 / AmH): glmM (B9L5Z7)
- Neisseria gonorrhoeae (strain ATCC 700825 / FA 1090): glmM (Q5F746)
- Neisseria meningitidis serogroup A / serotype 4A (strain DSM 15465 / Z2491): glmM (Q9JT71)
- Neisseria meningitidis serogroup B (strain ATCC BAA-335 / MC58): glmM (Q9JY89)
- Neisseria meningitidis serogroup C (strain 053442): glmM (A9M1R2)
- Neisseria meningitidis serogroup C / serotype 2a (strain ATCC 700532 / DSM 15464 / FAM18): glmM (A1KV99)
- Neisseria subflava: glmM (Q70GH6)
- Nitratidesulfovibrio vulgaris (strain ATCC 29579 / DSM 644 / CCUG 34227 / NCIMB 8303 / VKM B-1760 / Hildenborough) (Desulfovibrio vulgaris): glmM (Q72CK1)
- Nitratidesulfovibrio vulgaris (strain DP4) (Desulfovibrio vulgaris): glmM (A1VED4)
- Nitratidesulfovibrio vulgaris (strain DSM 19637 / Miyazaki F) (Desulfovibrio vulgaris): glmM (B8DN76)
- Nitratiruptor sp. (strain SB155-2): glmM (A6Q164)
- Nitrobacter hamburgensis (strain DSM 10229 / NCIMB 13809 / X14): glmM (Q1QP86)
- Nitrobacter winogradskyi (strain ATCC 25391 / DSM 10237 / CIP 104748 / NCIMB 11846 / Nb-255): glmM (Q3SNB8)
- Nitrosococcus oceani (strain ATCC 19707 / BCRC 17464 / JCM 30415 / NCIMB 11848 / C-107): glmM (Q3J826)
- Nitrosomonas europaea (strain ATCC 19718 / CIP 103999 / KCTC 2705 / NBRC 14298): glmM (Q82WX6)
- Nitrosomonas eutropha (strain DSM 101675 / C91 / Nm57): glmM (Q0AHC3)
- Nitrosospira multiformis (strain ATCC 25196 / NCIMB 11849 / C 71): glmM (Q2YBS8)
- Nocardia farcinica (strain IFM 10152): glmM (Q5Z1H8)
- Nocardioides sp. (strain ATCC BAA-499 / JS614): glmM (A1SF29)
- Nostoc punctiforme (strain ATCC 29133 / PCC 73102): glmM (B2J997)
- Nostoc sp. (strain PCC 7120 / SAG 25.82 / UTEX 2576): glmM (Q8YVS4)
- Novosphingobium aromaticivorans (strain ATCC 700278 / DSM 12444 / CCUG 56034 / CIP 105152 / NBRC 16084 / F199): glmM (Q2GB44)
- Oceanobacillus iheyensis (strain DSM 14371 / CIP 107618 / JCM 11309 / KCTC 3954 / HTE831): glmM (Q8ETM7)
- Oleidesulfovibrio alaskensis (strain ATCC BAA-1058 / DSM 17464 / G20) (Desulfovibrio alaskensis): glmM (Q311T0)
- Paenarthrobacter aurescens (strain TC1): glmM (A1R8Q0)
- Paraburkholderia phymatum (strain DSM 17167 / CIP 108236 / LMG 21445 / STM815) (Burkholderia phymatum): glmM (B2JFP2)
- Paraburkholderia phytofirmans (strain DSM 17436 / LMG 22146 / PsJN) (Burkholderia phytofirmans): glmM (B2SZR6)
- Paraburkholderia xenovorans (strain LB400): glmM (Q13W50)
- Paracidovorax citrulli (strain AAC00-1) (Acidovorax citrulli): glmM (A1TQF3)
- Paracoccus denitrificans (strain Pd 1222): glmM (A1AZG3)
- Parafrankia sp. (strain EAN1pec): glmM (A8LAZ9)
- Paramagnetospirillum magneticum (strain ATCC 700264 / AMB-1) (Magnetospirillum magneticum): glmM (Q2W2C2)
- Parasynechococcus marenigrum (strain WH8102): glmM (Q7U9H6)
- Parvibaculum lavamentivorans (strain DS-1 / DSM 13023 / NCIMB 13966): glmM (A7HV12)
- Pasteurella multocida (strain Pm70): glmM (Q9CNJ0)
- Pectobacterium atrosepticum (strain SCRI 1043 / ATCC BAA-672) (Erwinia carotovora subsp. atroseptica): glmM (Q6D9B6)
- Pectobacterium carotovorum subsp. carotovorum (strain PC1): glmM (C6DKI6)
- Pediococcus pentosaceus (strain ATCC 25745 / CCUG 21536 / LMG 10740 / 183-1w): glmM (Q03GV0)
- Pelagibacter ubique (strain HTCC1062): glmM (Q4FN15)
- Pelobacter propionicus (strain DSM 2379 / NBRC 103807 / OttBd1): glmM (A1AR93)
- Pelotomaculum thermopropionicum (strain DSM 13744 / JCM 10971 / SI): glmM (A5D4W7)
- Phenylobacterium zucineum (strain HLK1): glmM (B4R906)
- Photobacterium profundum (strain SS9): glmM (Q6LUJ6)
- Photorhabdus laumondii subsp. laumondii (strain DSM 15139 / CIP 105565 / TT01) (Photorhabdus luminescens subsp. laumondii): glmM (Q7MYY3)
- Picosynechococcus sp. (strain ATCC 27264 / PCC 7002 / PR-6) (Agmenellum quadruplicatum): glmM (B1XP15)
- Polaromonas naphthalenivorans (strain CJ2): glmM (A1VQI3)
- Polaromonas sp. (strain JS666 / ATCC BAA-500): glmM (Q129M7)
- Polynucleobacter asymbioticus (strain DSM 18221 / CIP 109841 / QLW-P1DMWA-1) (Polynucleobacter necessarius subsp. asymbioticus): glmM (A4SXL3)
- Prochlorococcus marinus (strain AS9601): glmM (A2BP40)
- Prochlorococcus marinus (strain MIT 9215): glmM (A8G2Q0)
- Prochlorococcus marinus (strain MIT 9301): glmM (A3PAW2)
- Prochlorococcus marinus (strain MIT 9303): glmM (A2CCG3)
- Prochlorococcus marinus (strain MIT 9312): glmM (Q31CU1)
- Prochlorococcus marinus (strain MIT 9313): glmM (Q7V4W4)
- Prochlorococcus marinus (strain MIT 9515): glmM (A2BUM2)
- Prochlorococcus marinus (strain SARG / CCMP1375 / SS120): glmM (Q7VDU7)
- Prochlorococcus marinus subsp. pastoris (strain CCMP1986 / NIES-2087 / MED4): glmM (Q7V349)
- Proteus mirabilis (strain HI4320): glmM (B4F2B5)
- Protochlamydia amoebophila (strain UWE25): glmM (Q6MBL8)
- Pseudarthrobacter chlorophenolicus (strain ATCC 700700 / DSM 12829 / CIP 107037 / JCM 12360 / KCTC 9906 / NCIMB 13794 / A6) (Arthrobacter chlorophenolicus): glmM (B8HCH4)
- Pseudoalteromonas atlantica (strain T6c / ATCC BAA-1087): glmM (Q15VJ3)
- Pseudoalteromonas translucida (strain TAC 125): glmM (Q3IE61)
- Pseudomonas aeruginosa (strain ATCC 15692 / DSM 22644 / CIP 104116 / JCM 14847 / LMG 12228 / 1C / PRS 101 / PAO1): glmM (Q9HV50)
- Pseudomonas aeruginosa (strain LESB58): glmM (B7V1G1)
- Pseudomonas aeruginosa (strain UCBPP-PA14): glmM (Q02FS3)
- Pseudomonas entomophila (strain DSM 28517 / CCUG 61470 / CECT 7985 / L48): glmM (Q1IF48)
- Pseudomonas fluorescens (strain ATCC BAA-477 / NRRL B-23932 / Pf-5): glmM (Q4KIG0)
- Pseudomonas fluorescens (strain Pf0-1): glmM (Q3KI89)
- Pseudomonas fluorescens (strain SBW25): glmM (C3K264)
- Pseudomonas paraeruginosa (strain DSM 24068 / PA7) (Pseudomonas aeruginosa (strain PA7)): glmM (A6VCK6)
- Pseudomonas putida (strain ATCC 47054 / DSM 6125 / CFBP 8728 / NCIMB 11950 / KT2440): glmM (Q88DV3)
- Pseudomonas putida (strain ATCC 700007 / DSM 6899 / JCM 31910 / BCRC 17059 / LMG 24140 / F1): glmM (A5W992)
- Pseudomonas putida (strain GB-1): glmM (B0KHY3)
- Pseudomonas putida (strain W619): glmM (B1J265)
- Pseudomonas savastanoi pv. phaseolicola (strain 1448A / Race 6) (Pseudomonas syringae pv. phaseolicola (strain 1448A / Race 6)): glmM (Q48E72)
- Pseudomonas syringae pv. syringae (strain B728a): glmM (P95575)
- Pseudomonas syringae pv. tomato (strain ATCC BAA-871 / DC3000): glmM (Q87WQ0)
- Psychrobacter arcticus (strain DSM 17307 / VKM B-2377 / 273-4): glmM (Q4FS01)
- Psychrobacter cryohalolentis (strain ATCC BAA-1226 / DSM 17306 / VKM B-2378 / K5): glmM (Q1QC16)
- Psychrobacter sp. (strain PRwf-1): glmM (A5WEW6)
- Psychromonas ingrahamii (strain DSM 17664 / CCUG 51855 / 37): glmM (A1ST41)
- Pyrococcus abyssi (strain GE5 / Orsay): glmM (Q9UZT5)
- Pyrococcus furiosus (strain ATCC 43587 / DSM 3638 / JCM 8422 / Vc1): glmM (Q8U2H4)
- Pyrococcus horikoshii (strain ATCC 700860 / DSM 12428 / JCM 9974 / NBRC 100139 / OT-3): glmM (O58973)
- Ralstonia nicotianae (strain ATCC BAA-1114 / GMI1000) (Ralstonia solanacearum): glmM (Q8XZ76)
- Ralstonia pickettii (strain 12J): glmM (B2UGP7)
- Renibacterium salmoninarum (strain ATCC 33209 / DSM 20767 / JCM 11484 / NBRC 15589 / NCIMB 2235): glmM (A9WMF8)
- Rhizobium etli (strain ATCC 51251 / DSM 11541 / JCM 21823 / NBRC 15573 / CFN 42): glmM (Q2K4M3)
- Rhizobium etli (strain CIAT 652): glmM (B3PYX0)
- Rhizobium johnstonii (strain DSM 114642 / LMG 32736 / 3841) (Rhizobium leguminosarum bv. viciae): glmM (Q1MC77)
- Rhizobium leguminosarum bv. trifolii (strain WSM2304): glmM (B5ZNL4)
- Rhizobium meliloti (strain 1021) (Ensifer meliloti) (Sinorhizobium meliloti): glmM (Q92M99)
- Rhizobium rhizogenes (strain K84 / ATCC BAA-868) (Agrobacterium radiobacter): glmM (B9J9H0)
- Rhizorhabdus wittichii (strain DSM 6014 / CCUG 31198 / JCM 15750 / NBRC 105917 / EY 4224 / RW1) (Sphingomonas wittichii): glmM (A5V2D8)
- Rhodococcus erythropolis (strain PR4 / NBRC 100887): glmM (C0ZW79)
- Rhodococcus jostii (strain RHA1): glmM (Q0S3D6)
- Rhodococcus opacus (strain B4): glmM (C1B058)
- Rhodopseudomonas palustris (strain ATCC BAA-98 / CGA009): glmM (Q6N1T6)
- Rhodopseudomonas palustris (strain BisA53): glmM (Q07IZ1)
- Rhodopseudomonas palustris (strain BisB18): glmM (Q20YZ7)
- Rhodopseudomonas palustris (strain BisB5): glmM (Q131V4)
- Rhodopseudomonas palustris (strain HaA2): glmM (Q2J0J3)
- Rhodopseudomonas palustris (strain TIE-1): glmM (B3Q6Y9)
- Rhodospirillum centenum (strain ATCC 51521 / SW): glmM (B6ITH3)
- Rhodospirillum rubrum (strain ATCC 11170 / ATH 1.1.1 / DSM 467 / LMG 4362 / NCIMB 8255 / S1): glmM (Q2RVE4)
- Rippkaea orientalis (strain PCC 8801 / RF-1) (Cyanothece sp. (strain PCC 8801)): glmM (B7JYN0)
- Roseobacter denitrificans (strain ATCC 33942 / OCh 114) (Erythrobacter sp. (strain OCh 114)) (Roseobacter denitrificans): glmM (Q168N3)
- Rubrobacter xylanophilus (strain DSM 9941 / JCM 11954 / NBRC 16129 / PRD-1): glmM (Q1AU65)
- Ruegeria pomeroyi (strain ATCC 700808 / DSM 15171 / DSS-3) (Silicibacter pomeroyi): glmM (Q5LTP9)
- Ruegeria sp. (strain TM1040) (Silicibacter sp.): glmM (Q1GE79)
- Ruminiclostridium cellulolyticum (strain ATCC 35319 / DSM 5812 / JCM 6584 / H10) (Clostridium cellulolyticum): glmM (B8I0I6)
- Ruthia magnifica subsp. Calyptogena magnifica: glmM (A1AVH5)
- Saccharophagus degradans (strain 2-40 / ATCC 43961 / DSM 17024): glmM (Q21H51)
- Saccharopolyspora erythraea (strain ATCC 11635 / DSM 40517 / JCM 4748 / NBRC 13426 / NCIMB 8594 / NRRL 2338): glmM (A4FPG9)
- Salinispora arenicola (strain CNS-205): glmM (A8M4B8)
- Salinispora tropica (strain ATCC BAA-916 / DSM 44818 / JCM 13857 / NBRC 105044 / CNB-440): glmM (A4XBI5)
- Salmonella agona (strain SL483): glmM (B5F6U4)
- Salmonella arizonae (strain ATCC BAA-731 / CDC346-86 / RSK2980): glmM (A9MP31)
- Salmonella choleraesuis (strain SC-B67): glmM (Q57JH3)
- Salmonella dublin (strain CT_02021853): glmM (B5FI19)
- Salmonella enteritidis PT4 (strain P125109): glmM (B5QZW4)
- Salmonella gallinarum (strain 287/91 / NCTC 13346): glmM (B5REP2)
- Salmonella heidelberg (strain SL476): glmM (B4TJ12)
- Salmonella newport (strain SL254): glmM (B4T705)
- Salmonella paratyphi A (strain AKU_12601): glmM (B5BGK0)
- Salmonella paratyphi A (strain ATCC 9150 / SARB42): glmM (Q5PLC4)
- Salmonella paratyphi B (strain ATCC BAA-1250 / SPB7): glmM (A9N740)
- Salmonella paratyphi C (strain RKS4594): glmM (C0PZ59)
- Salmonella schwarzengrund (strain CVM19633): glmM (B4TWE3)
- Salmonella typhi: glmM (Q8XF81)
- Salmonella typhimurium (strain LT2 / SGSC1412 / ATCC 700720): glmM (Q7CPP9)
- Serratia proteamaculans (strain 568): glmM (A8G903)
- Shewanella amazonensis (strain ATCC BAA-1098 / SB2B): glmM1 (A1S457), glmM2 (A1S7U2)
- Shewanella baltica (strain OS155 / ATCC BAA-1091): glmM (A3D7L1)
- Shewanella baltica (strain OS185): glmM1 (A6WRH3), glmM2 (A6WQD3)
- Shewanella baltica (strain OS195): glmM1 (A9KZX6), glmM2 (A9KVT4)
- Shewanella denitrificans (strain OS217 / ATCC BAA-1090 / DSM 15013): glmM (Q12QI6)
- Shewanella frigidimarina (strain NCIMB 400): glmM1 (Q086H7), glmM2 (Q07ZA3)
- Shewanella halifaxensis (strain HAW-EB4): glmM (B0TQA7)
- Shewanella loihica (strain ATCC BAA-1088 / PV-4): glmM (A3QGV0)
- Shewanella oneidensis (strain ATCC 700550 / JCM 31522 / CIP 106686 / LMG 19005 / NCIMB 14063 / MR-1): glmM (Q8EHM0)
- Shewanella pealeana (strain ATCC 700345 / ANG-SQ1): glmM (A8H745)
- Shewanella piezotolerans (strain WP3 / JCM 13877): glmM (B8CKG8)
- Shewanella putrefaciens (strain CN-32 / ATCC BAA-453): glmM (A4Y9C5)
- Shewanella sediminis (strain HAW-EB3): glmM (A8FYS5)
- Shewanella sp. (strain ANA-3): glmM (A0KTZ1)
- Shewanella sp. (strain MR-4): glmM1 (Q0HLG6), glmM2 (Q0HKK5)
- Shewanella sp. (strain MR-7): glmM1 (Q0HXS0), glmM2 (Q0HWV8)
- Shewanella sp. (strain W3-18-1): glmM (A1RGX0)
- Shigella boydii serotype 18 (strain CDC 3083-94 / BS512): glmM (B2U201)
- Shigella boydii serotype 4 (strain Sb227): glmM (Q31W53)
- Shigella dysenteriae serotype 1 (strain Sd197): glmM (Q32BF7)
- Shigella flexneri: glmM (Q83Q15)
- Shigella flexneri serotype 5b (strain 8401): glmM (Q0T0A8)
- Shigella sonnei (strain Ss046): glmM (Q3YX65)
- Shouchella clausii (strain KSM-K16) (Alkalihalobacillus clausii): glmM (Q5WLG9)
- Sinorhizobium medicae (strain WSM419) (Ensifer medicae): glmM (A6UCS2)
- Sodalis glossinidius (strain morsitans): glmM (Q2NW27)
- Solibacter usitatus (strain Ellin6076): glmM (Q027B2)
- Solidesulfovibrio magneticus (strain ATCC 700980 / DSM 13731 / RS-1) (Desulfovibrio magneticus): glmM (C4XU39)
- Sorangium cellulosum (strain So ce56) (Polyangium cellulosum (strain So ce56)): glmM (A9G862)
- Sphingopyxis alaskensis (strain DSM 13593 / LMG 18877 / RB2256) (Sphingomonas alaskensis): glmM (Q1GUJ4)
- Staphylococcus aureus (strain COL): glmM (Q5HE43)
- Staphylococcus aureus (strain JH1): glmM (A6U3P1)
- Staphylococcus aureus (strain JH9): glmM (A5IUV1)
- Staphylococcus aureus (strain MRSA252): glmM (Q6GER6)
- Staphylococcus aureus (strain MSSA476): glmM (Q6G7F2)
- Staphylococcus aureus (strain MW2): glmM (P65705)
- Staphylococcus aureus (strain Mu3 / ATCC 700698): glmM (A7X524)
- Staphylococcus aureus (strain Mu50 / ATCC 700699): glmM (P65704)
- Staphylococcus aureus (strain N315): glmM (P99087)
- Staphylococcus aureus (strain NCTC 8325 / PS 47): glmM (P0C0V7)
- Staphylococcus aureus (strain Newman): glmM (A6QJ02)
- Staphylococcus aureus (strain USA300 / TCH1516): glmM (A8YYC6)
- Staphylococcus aureus (strain USA300): glmM (Q2FEX1)
- Staphylococcus aureus (strain bovine RF122 / ET3-1): glmM (Q2YYE6)
- Staphylococcus carnosus (strain TM300): glmM (B9DM98)
- Staphylococcus epidermidis (strain ATCC 12228 / FDA PCI 1200): glmM (Q8CNH0)
- Staphylococcus epidermidis (strain ATCC 35984 / DSM 28319 / BCRC 17069 / CCUG 31568 / BM 3577 / RP62A): glmM (Q5HM67)
- Staphylococcus haemolyticus (strain JCSC1435): glmM (Q4L837)
- Staphylococcus saprophyticus subsp. saprophyticus (strain ATCC 15305 / DSM 20229 / NCIMB 8711 / NCTC 7292 / S-41): glmM (Q49ZA7)
- Stenotrophomonas maltophilia (strain K279a): glmM (B2FNY7)
- Stenotrophomonas maltophilia (strain R551-3): glmM (B4SQU4)
- Streptococcus agalactiae serotype III (strain NEM316): glmM (Q8E5S6)
- Streptococcus agalactiae serotype Ia (strain ATCC 27591 / A909 / CDC SS700): glmM (Q3K1H1)
- Streptococcus agalactiae serotype V (strain ATCC BAA-611 / 2603 V/R): glmM (Q8E049)
- Streptococcus equi subsp. equi (strain 4047): glmM (C0M9C4)
- Streptococcus equi subsp. zooepidemicus (strain H70): glmM (C0MDT1)
- Streptococcus equi subsp. zooepidemicus (strain MGCS10565): glmM (B4U3I6)
- Streptococcus gordonii (strain Challis / ATCC 35105 / BCRC 15272 / CH1 / DL1 / V288): glmM (A8AWM5)
- Streptococcus mutans serotype c (strain ATCC 700610 / UA159): glmM (Q8DTC6)
- Streptococcus pneumoniae (strain 70585): glmM (C1C8F1)
- Streptococcus pneumoniae (strain ATCC 700669 / Spain 23F-1): glmM (B8ZLM2)
- Streptococcus pneumoniae (strain ATCC BAA-255 / R6): glmM (Q8DP16)
- Streptococcus pneumoniae (strain CGSP14): glmM (B2IR78)
- Streptococcus pneumoniae (strain Hungary19A-6): glmM (B1ICY0)
- Streptococcus pneumoniae (strain JJA): glmM (C1CFE3)
- Streptococcus pneumoniae (strain P1031): glmM (C1CLQ9)
- Streptococcus pneumoniae (strain Taiwan19F-14): glmM (C1CSI0)
- Streptococcus pneumoniae serotype 19F (strain G54): glmM (B5E6K3)
- Streptococcus pneumoniae serotype 2 (strain D39 / NCTC 7466): glmM (Q04JI8)
- Streptococcus pneumoniae serotype 4 (strain ATCC BAA-334 / TIGR4): glmM (Q97PP4)
- Streptococcus pyogenes serotype M1: glmM (Q99ZW8)
- Streptococcus pyogenes serotype M12 (strain MGAS2096): glmM (Q1JC19)
- Streptococcus pyogenes serotype M12 (strain MGAS9429): glmM (Q1JM03)
- Streptococcus pyogenes serotype M18 (strain MGAS8232): glmM (Q8P179)
- Streptococcus pyogenes serotype M2 (strain MGAS10270): glmM (Q1JH49)
- Streptococcus pyogenes serotype M28 (strain MGAS6180): glmM (Q48TV1)
- Streptococcus pyogenes serotype M3 (strain ATCC BAA-595 / MGAS315): glmM (P0DB38)
- Streptococcus pyogenes serotype M3 (strain SSI-1): glmM (P0DB39)
- Streptococcus pyogenes serotype M4 (strain MGAS10750): glmM (Q1J6W8)
- Streptococcus pyogenes serotype M5 (strain Manfredo): glmM (A2REP8)
- Streptococcus pyogenes serotype M6 (strain ATCC BAA-946 / MGAS10394): glmM (Q5XCE0)
- Streptococcus sanguinis (strain SK36): glmM (A3CM30)
- Streptococcus suis (strain 05ZYH33): glmM (A4VWE5)
- Streptococcus suis (strain 98HAH33): glmM (A4W2Q0)
- Streptococcus thermophilus (strain ATCC BAA-250 / LMG 18311): glmM (Q5M3V8)
- Streptococcus thermophilus (strain ATCC BAA-491 / LMD-9): glmM (Q03K54)
- Streptococcus thermophilus (strain CNRZ 1066): glmM (Q5LZA7)
- Streptococcus uberis (strain ATCC BAA-854 / 0140J): glmM (B9DSE8)
- Streptomyces avermitilis (strain ATCC 31267 / DSM 46492 / JCM 5070 / NBRC 14893 / NCIMB 12804 / NRRL 8165 / MA-4680): glmM (Q82DL7)
- Streptomyces coelicolor (strain ATCC BAA-471 / A3(2) / M145): glmM (Q53876)
- Streptomyces griseus subsp. griseus (strain JCM 4626 / CBS 651.72 / NBRC 13350 / KCC S-0626 / ISP 5235): glmM (B1W3X3)
- Stutzerimonas stutzeri (strain A1501) (Pseudomonas stutzeri): glmM (A4VPP5)
- Sulfurimonas denitrificans (strain ATCC 33889 / DSM 1251) (Thiomicrospira denitrificans (strain ATCC 33889 / DSM 1251)): glmM (Q30NW8)
- Sulfurisphaera tokodaii (strain DSM 16993 / JCM 10545 / NBRC 100140 / 7) (Sulfolobus tokodaii): STK_02420 (Q976E4)
- Sulfurovum sp. (strain NBC37-1): glmM (A6Q6B6)
- Symbiobacterium thermophilum (strain DSM 24528 / JCM 14929 / IAM 14863 / T): glmM (Q67T14)
- Synechococcus elongatus (strain ATCC 33912 / PCC 7942 / FACHB-805) (Anacystis nidulans R2): glmM (Q31LA7)
- Synechococcus sp. (strain ATCC 27144 / PCC 6301 / SAUG 1402/1) (Anacystis nidulans): glmM (Q5N0M0)
- Synechococcus sp. (strain CC9311): glmM (Q0IDB3)
- Synechococcus sp. (strain CC9605): glmM (Q3AMX9)
- Synechococcus sp. (strain CC9902): glmM (Q3AW32)
- Synechococcus sp. (strain RCC307): glmM (A5GW63)
- Synechococcus sp. (strain WH7803): glmM (A5GII9)
- Synechocystis sp. (strain ATCC 27184 / PCC 6803 / Kazusa): glmM (P73648)
- Syntrophobacter fumaroxidans (strain DSM 10017 / MPOB): glmM (A0LMD8)
- Syntrophomonas wolfei subsp. wolfei (strain DSM 2245B / Goettingen): glmM (Q0AV62)
- Syntrophotalea carbinolica (strain DSM 2380 / NBRC 103641 / GraBd1) (Pelobacter carbinolicus): glmM (Q3A5V5)
- Syntrophus aciditrophicus (strain SB): glmM (Q2LRC1)
- Teredinibacter turnerae (strain ATCC 39867 / T7901): glmM (C5BQ00)
- Thermoanaerobacter pseudethanolicus (strain ATCC 33223 / 39E) (Clostridium thermohydrosulfuricum): glmM (B0KD39)
- Thermoanaerobacter sp. (strain X514): glmM (B0K5X4)
- Thermobifida fusca (strain YX): glmM (Q47LM7)
- Thermococcus gammatolerans (strain DSM 15229 / JCM 11827 / EJ3): glmM (C5A2H8)
- Thermococcus kodakarensis (strain ATCC BAA-918 / JCM 12380 / KOD1) (Pyrococcus kodakaraensis (strain KOD1)): glmM (Q68BJ7)
- Thermococcus onnurineus (strain NA1): glmM (B6YXX2)
- Thermodesulfovibrio yellowstonii (strain ATCC 51303 / DSM 11347 / YP87): glmM (B5YGX0)
- Thermosipho africanus (strain TCF52B): glmM (B7IDU4)
- Thermosipho melanesiensis (strain DSM 12029 / CIP 104789 / BI429): glmM (A6LMW5)
- Thermosynechococcus vestitus (strain NIES-2133 / IAM M-273 / BP-1): glmM (Q8DI20)
- Thermotoga maritima (strain ATCC 43589 / DSM 3109 / JCM 10099 / NBRC 100826 / MSB8): glmM (Q9WY28)
- Thermotoga neapolitana (strain ATCC 49049 / DSM 4359 / NBRC 107923 / NS-E): glmM (B9K6U6)
- Thermotoga petrophila (strain ATCC BAA-488 / DSM 13995 / JCM 10881 / RKU-1): glmM (A5IKN6)
- Thermotoga sp. (strain RQ2): glmM (B1L9W8)
- Thermus thermophilus (strain ATCC 27634 / DSM 579 / HB8): glmM (Q5SMH2)
- Thermus thermophilus (strain ATCC BAA-163 / DSM 7039 / HB27): glmM (Q72JS7)
- Thioalkalivibrio sulfidiphilus (strain HL-EbGR7): glmM (B8GNY2)
- Thiobacillus denitrificans (strain ATCC 25259 / T1): glmM (Q3SJR2)
- Trichlorobacter lovleyi (strain ATCC BAA-1151 / DSM 17278 / SZ) (Geobacter lovleyi): glmM (B3E692)
- Trichodesmium erythraeum (strain IMS101): glmM (Q116W4)
- Trichormus variabilis (strain ATCC 29413 / PCC 7937) (Anabaena variabilis): glmM (Q3M6L2)
- Tropheryma whipplei (strain TW08/27) (Whipple's bacillus): glmM (Q83NS5)
- Tropheryma whipplei (strain Twist) (Whipple's bacillus): glmM (Q83GU5)
- Variovorax paradoxus (strain S110): glmM (C5CKU7)
- Verminephrobacter eiseniae (strain EF01-2): glmM (A1WEE4)
- Vesicomyosocius okutanii subsp. Calyptogena okutanii (strain HA): glmM (A5CXP9)
- Vibrio atlanticus (strain LGP32) (Vibrio splendidus (strain Mel32)): glmM (B7VJI1)
- Vibrio campbellii (strain ATCC BAA-1116): glmM (A7MUV2)
- Vibrio cholerae serotype O1 (strain ATCC 39315 / El Tor Inaba N16961): glmM (Q9KU84)
- Vibrio cholerae serotype O1 (strain ATCC 39541 / Classical Ogawa 395 / O395): glmM (A5F930)
- Vibrio cholerae serotype O1 (strain M66-2): glmM (C3LSP4)
- Vibrio parahaemolyticus serotype O3:K6 (strain RIMD 2210633): glmM (Q87LZ7)
- Vibrio vulnificus (strain CMCP6): glmM (Q8DBW4)
- Vibrio vulnificus (strain YJ016): glmM (Q7MI04)
- Wigglesworthia glossinidia brevipalpis: glmM (Q8D2X3)
- Wolinella succinogenes (strain ATCC 29543 / DSM 1740 / CCUG 13145 / JCM 31913 / LMG 7466 / NCTC 11488 / FDC 602W) (Vibrio succinogenes): glmM (Q7M9M2)
- Xanthobacter versatilis: glmM (A7IIG5)
- Xanthomonas campestris pv. campestris (strain 8004): glmM (Q4UWC8)
- Xanthomonas campestris pv. campestris (strain ATCC 33913 / DSM 3586 / NCPPB 528 / LMG 568 / P 25): glmM (Q8P7S2)
- Xanthomonas campestris pv. campestris (strain B100): glmM (B0RR88)
- Xanthomonas citri pv. citri (strain 306): glmM (Q8PJ31)
- Xanthomonas euvesicatoria pv. vesicatoria (strain 85-10) (Xanthomonas campestris pv. vesicatoria): glmM (Q3BRL9)
- Xanthomonas oryzae pv. oryzae (strain KACC10331 / KXO85): glmM (Q5GXR8)
- Xanthomonas oryzae pv. oryzae (strain MAFF 311018): glmM (Q2P0U5)
- Xanthomonas oryzae pv. oryzae (strain PXO99A): glmM (B2SVN3)
- Xylella fastidiosa (strain 9a5c): glmM (Q9PDB1)
- Xylella fastidiosa (strain M12): glmM (B0U6T2)
- Xylella fastidiosa (strain M23): glmM (B2IA03)
- Xylella fastidiosa (strain Temecula1 / ATCC 700964): glmM (Q87DJ6)
- Yersinia enterocolitica serotype O:8 / biotype 1B (strain NCTC 13174 / 8081): glmM (A1JIW5)
- Yersinia pestis: glmM (Q8ZBB8)
- Yersinia pestis (strain Pestoides F): glmM (A4TRI7)
- Yersinia pestis bv. Antiqua (strain Angola): glmM (A9R599)
- Yersinia pestis bv. Antiqua (strain Antiqua): glmM (Q1CC03)
- Yersinia pestis bv. Antiqua (strain Nepal516): glmM (Q1CEK9)
- Yersinia pseudotuberculosis serotype I (strain IP32953): glmM (Q66F64)
- Yersinia pseudotuberculosis serotype IB (strain PB1/+): glmM (B2K2Q1)
- Yersinia pseudotuberculosis serotype O:1b (strain IP 31758): glmM (A7FMS6)
- Yersinia pseudotuberculosis serotype O:3 (strain YPIII): glmM (B1JMH4)
- Zymomonas mobilis subsp. mobilis (strain ATCC 31821 / ZM4 / CP4): glmM (Q5NNT4)
